Downregulation
Organism: Homo sapiens
Source: CPAD, effect on pathway

Members (293):
1. ADAM10, ADGRF5, AGER, ALDH1A3, ALOX12, ANGPTL2, ANXA2, AQP5, ARF1, ARHGDIA, ASIC1, ASIC3, ATAD2, ATP6V1C1, AURKA, AURKB, AXIN1, AXL, BCAR1, BEX2, BIRC7, BMP6, BRD4, BSG, BZW2, C2orf68, CALB2, CAPN2, CARD10, CAV1, CCDC134, CCL19, CCL21, CCN2, CCN5, CCR7, CD151, CD274, CD74, CDC42, CDC6, CDH13, CDK1, CDK14, CDK5, CDK5R1, CDKN2B, CEP55, CIAPIN1, CLCN3
2. CLIC1, CMTM3, CNOT1, CNOT9, CTCFL, CUL4B, CXCL12, CXCR4, CYFIP2, DDX10, DDX3X, DEK, DEPTOR, DKK4, DLG5, EBI3, EGFL7, EGFR, EIF3C, EIF3D, EMP3, EPCAM, EZH2, EZR, FAM168A, FAM83D, FASN, FBP1, FGF2, FGF7, FGFR1, FLNA, FOXM1, FRAT1, FZD1, G6PD, GAB1, GLI1, GPER1, GPNMB, GRIA2, GSK3B, HDAC1, HIF1A, HLA-G, HMGB1, HOXA13, HOXB5, HOXB9, HSP90AA1
3. HSP90B1, HSPA5, HSPB1, HTATIP2, ID1, IFNB1, IGFBP3, IKBKE, IL13RA2, IL6, INPPL1, IQGAP1, IRF4, IRX2, ITCH, ITGAV, ITGB1, JARID2, KCNH2, KDM4B, KIF14, KIF2A, KLF6, KLK4, KPNA2, KPNB1, KRT19, KRT8, LASP1, LCN2, LDHA, LGALS1, LGR5, LIFR, LMNA, LRPPRC, LTF, MACC1, MALT1, MAP3K14, MAPK7, MCC, MCRS1, MDK, MED19, MEF2D, MET, MMP2, MSI2, MT1X
4. MT2A, MTDH, MTOR, MUC4, MYC, MYH9, MYLK, NAA40, NAIF1, NAMPT, NANOG, NASP, NAV2, NDN, NEFH, NES, NHERF1, NNMT, NOB1, NOTCH1, NOTCH3, NOTCH4, NOX1, NR3C1, NRSN2, NTN1, OIP5, OLIG2, ORAI3, P2RX7, PAWR, PBXIP1, PCDH17, PCSK6, PDE5A, PDGFD, PER2, PFN1, PHLDA2, PINX1, PKM, PLA2G1B, PLA2G4C, PLCE1, PLK1, PLXNB1, PORCN, POU2F1, POU5F1, PPM1A
5. PPP1R13L, PRDX3, PRKCD, PRKCE, PRKDC, PRKG1, PROM1, PSIP1, PSMA7, PTEN, PTK2, PTPRK, PTRH2, PYGO2, RAB10, RAB17, RACK1, RAD21, RALBP1, RAP1B, RAP2B, RAPGEF3, RARG, RASGRP3, RCN2, RDX, RELA, REST, RHOA, RICTOR, RNF7, RRM2B, SALL4, SBF2, SDC1, SFRP1, SFRP2, SH3GL1, SIRT6, SLC16A1, SLC2A1, SLC7A11, SMAD4, SNAI1, SOCS1, SOST, SOX17, SOX2, SOX4, SPOCK1
6. SPP1, SPRY2, SQSTM1, SRPK1, STAT3, STAT5B, STK11, STOML2, STRAP, TAB3, TGFB1, TIFA, TLN1, TLR4, TM4SF1, TNFAIP1, TNFRSF8, TNFSF13, TP53BP1, TP53BP2, TP53I3, TP53INP1, TREM2, TRIM13, TRIM59, TRPM7, TSG101, TUG1, TWIST2, UBE2C, UBE2T, USO1, USP21, USP39, VAV3, VCP, VEGFA, VHL, XIAP, YAP1, YBX1, ZBTB7A, ZFX